Mir500 (MGI:MGI:3624341)
Organism: Mus musculus
Type: Gene Ontology causal activity model

Annotated activities:
- Mir500 acts causally upstream of or within cellular response to lipopolysaccharide [PMID 21247879]
- Mir500 acts causally upstream of or within cellular response to leukemia inhibitory factor [PMID 20439489]
- Mir500 acts causally upstream of or within long-term synaptic potentiation [PMID 25858512]
Other statements:
- Mir500 (part of RISC complex) [PMID 23185045]